Regulon: GalR regulon
Organism: Escherichia coli K-12 MG1655
Source: RegulonDB 14.5
Regulator type: transcription factor
Targets: 9 genes (0 activated, 8 repressed, 1 both)
Site symmetry: inverted-repeat
Sequences: binding site in capitals, flanks in lower case
The "Galactose repressor," GalR, is a DNA-binding transcription factor that represses transcription of the operons involved in transport and catabolism of D-galactose . Synthesis of these operons is induced when E. coli is grown in the presence of inducer (D-galactose) and the absence glucose. The expression of galR is increased only in the presence of inducer. In particular, in the absence of D-galactose, GalR represses the galETKM operon. In this repression system, GalR binds to two operators in the presence of HU, resulting in the formation of a repressor loop. This repressor binds in tandem to inverted repeat sequences that are 16 nucleotides long and possess conserved motifs; each dimer binds to one of these conserved sequences. On the other hand, GalR is highly homologous in its amino acid sequence to GalS (55% identical and 88% similar); apparently both act together and are capable of cross-talk to regulate expression of the gal regulon. For this reason these regulators bind the same operators, in the cis regulatory regions, with different affinities. In the presence of inductor, GalR undergoes a conformational change that reduces its affinity for the operator.
Encoded by: galR
Also called: GalR
Active forms: GalR, GalR-D-galactose
Effectors that activate it: D-galactose

Regulated transcription units and genes:
- galP (promoter galPp, sigma70): galP, galactose:H+ symporter
    repressor when bound to D-galactose, site atcatcacaaCTGAAACCGATTACACcaaccacaac at -243.5 from the transcription start; confirmed evidence (automated inference based on similarity to consensus sequences; binding of purified proteins; site mutation). PMID 19007420
    repressor when bound to D-galactose, site ttattcggttTTCACAGTTGTTACATttcttttcag at -178.5 from the transcription start; confirmed evidence (automated inference based on similarity to consensus sequences; binding of purified proteins; site mutation). PMID 19007420
    repressor when bound to D-galactose, site agacaaagatTTGTAATATTTTCATAttattattcg at -207.5 from the transcription start; strong evidence (binding of purified proteins). PMID 19007420
    repressor when bound to D-galactose, site tgatgatataACTCAATTATTTTCATgcacttaaat at -107.5 from the transcription start; confirmed evidence (automated inference based on similarity to consensus sequences; binding of purified proteins; site mutation). PMID 19007420
    repressor, site cctggatatcGGTGTAATTGCTGGCGcactgccgtt at 136.5 from the transcription start; confirmed evidence (binding of purified proteins; site mutation; a person inferred or reviewed a computer inference of sequence function based on similarity to a consensus sequence.; gene expression analysis). PMID 17630975, 19007420, 8982002, 7934815
    repressor, site ataaatgttaGTGTAAGCGATTACACtgatgtgatt at -61.5 from the transcription start; confirmed evidence (binding of purified proteins; site mutation; a person inferred or reviewed a computer inference of sequence function based on similarity to a consensus sequence.; gene expression analysis). PMID 17630975, 19007420, 8982002, 7934815
- galETK (promoter galEp, sigma38): galE, UDP-glucose 4-epimerase; galT, galactose-1-phosphate uridylyltransferase; galK, galactokinase
    repressor, site gagagttctgGTTACCGGTGGTAGCGgttacattgg at 46.5 from the transcription start; confirmed evidence (a person inferred or reviewed a computer inference of sequence function based on similarity to a consensus sequence.; binding of purified proteins; site mutation; gene expression analysis). PMID 10982882, 14500788, 15289461, 17630975, 35694815, 8982002, 9016640, 10027963, 11544184, 12169637, 14596799, 1619663, 7934815, 8416900, 2186968
    repressor, site ctaaattcttGTGTAAACGATTCCACtaatttattc at -60.5 from the transcription start; confirmed evidence (a person inferred or reviewed a computer inference of sequence function based on similarity to a consensus sequence.; binding of purified proteins; site mutation; gene expression analysis). PMID 10982882, 14500788, 15289461, 17630975, 35694815, 8982002, 9016640, 11544184, 14596799, 1619663, 7934815, 8416900, 9325090, 2186968
- mglBAC (promoter mglBp2, sigma38): mglB, D-galactose/methyl-galactoside ABC transporter periplasmic binding protein; mglA, D-galactose/methyl-galactoside ABC transporter ATP binding subunit; mglC, D-galactose/methyl-galactoside ABC transporter membrane subunit
    repressor, site aaatcaggcgATGTAACCGCTTTCAAtctgtgagtg at -59.5 from the transcription start; weak evidence (a person inferred or reviewed a computer inference of sequence function based on similarity to a consensus sequence.; gene expression analysis). PMID 17630975, 35694815, 8982002, 7934815
- galS (promoter galSp, sigma70): galS, DNA-binding transcriptional dual regulator GalS
    repressor, site ctggcgtctcTGTGGCAACGGTTTCCcgggtgctca at 91.5 from the transcription start; weak evidence (a person inferred or reviewed a computer inference of sequence function based on similarity to a consensus sequence.; gene expression analysis). PMID 17630975, 35694815, 8416900, 7934815
    repressor, site aacaaaacggCTGTAACCGTTTCCATtgctgtgact at -61.5 from the transcription start; weak evidence (a person inferred or reviewed a computer inference of sequence function based on similarity to a consensus sequence.; gene expression analysis). PMID 35694815, 8416900, 7934815
- galE (promoter galEp1, sigma70): galE, UDP-glucose 4-epimerase
    repressor, site ctaaattcttGTGTAAACGATTCCACtaatttattc at -60.5 from the transcription start; confirmed evidence (a person inferred or reviewed a computer inference of sequence function based on similarity to a consensus sequence.; binding of purified proteins; site mutation; gene expression analysis). PMID 10982882, 14500788, 15289461, 17630975, 35694815, 8982002, 9016640, 11544184, 14596799, 1619663, 7934815, 8416900, 9325090, 2186968
    repressor, site gagagttctgGTTACCGGTGGTAGCGgttacattgg at 46.5 from the transcription start; confirmed evidence (a person inferred or reviewed a computer inference of sequence function based on similarity to a consensus sequence.; binding of purified proteins; site mutation; gene expression analysis). PMID 10982882, 14500788, 15289461, 17630975, 35694815, 8982002, 9016640, 10027963, 11544184, 12169637, 14596799, 1619663, 7934815, 8416900, 2186968
- galE (promoter galEp2, sigma70): galE, UDP-glucose 4-epimerase
    activator when bound to D-galactose, site ctaaattcttGTGTAAACGATTCCACtaatttattc at -55.5 from the transcription start; confirmed evidence (a person inferred or reviewed a computer inference of sequence function based on similarity to a consensus sequence.; binding of purified proteins; site mutation; gene expression analysis). PMID 10982882, 14500788, 15289461, 17630975, 35694815, 8982002, 9016640, 11544184, 14596799, 1619663, 7934815, 8416900, 9325090, 2186968
    repressor, site ctaaattcttGTGTAAACGATTCCACtaatttattc at -55.5 from the transcription start; confirmed evidence (a person inferred or reviewed a computer inference of sequence function based on similarity to a consensus sequence.; binding of purified proteins; site mutation; gene expression analysis). PMID 10982882, 14500788, 15289461, 17630975, 35694815, 8982002, 9016640, 11544184, 14596799, 1619663, 7934815, 8416900, 9325090, 2186968
    repressor, site gagagttctgGTTACCGGTGGTAGCGgttacattgg at 51.5 from the transcription start; confirmed evidence (a person inferred or reviewed a computer inference of sequence function based on similarity to a consensus sequence.; binding of purified proteins; site mutation; gene expression analysis). PMID 10982882, 14500788, 15289461, 17630975, 35694815, 9016640, 10027963, 11544184, 12169637, 14596799, 1619663, 7934815, 8416900, 8982002, 2186968
- mglBAC (promoter mglBp, sigma70): mglB, D-galactose/methyl-galactoside ABC transporter periplasmic binding protein; mglA, D-galactose/methyl-galactoside ABC transporter ATP binding subunit; mglC, D-galactose/methyl-galactoside ABC transporter membrane subunit
    repressor, site aaatcaggcgATGTAACCGCTTTCAAtctgtgagtg at -59.5 from the transcription start; weak evidence (a person inferred or reviewed a computer inference of sequence function based on similarity to a consensus sequence.; gene expression analysis). PMID 17630975, 35694815, 8982002, 7934815
- galR (promoter galRp, sigma70): galR, DNA-binding transcriptional dual regulator GalR
    repressor when bound to D-galactose, site cactgaaagaATGTAAGCGTTTACCCactaaggtat at 8.5 from the transcription start; strong evidence (binding of purified proteins; a person inferred or reviewed a computer inference of sequence function based on similarity to a consensus sequence.; gene expression analysis). PMID 17630975, 8416900
